Pathway figure: TLR and RLR signaling pathways and LNP effects
Paper: The Impact of COVID-19 on RNA Therapeutics: A Surge in Lipid Nanoparticles and Alternative Delivery Systems. Nargish Parvin, et al. Pharmaceutics. 2024 Nov;16(11). PMC11597542, F2
Possible Homo sapiens genes, matched automatically to the figure's text: TLR7, TLR9, TLR8, TRAF6, MYD88, MAVS, IRF3, IL6, CXCL1, IL10, IL18

Caption: TLR and RLR signaling pathways and LNP effects. (A) Toll-like receptors (TLRs) include TLRs 3, 7, 8, and 9, which are located on the endosomal membrane, while other TLRs reside on the cell surface. Upon recognizing foreign antigens, TLRs initiate downstream signaling cascades, typically through the MyD88 adapter protein, except in the case of TLR3. This leads to the activation of transcription factors such as AP-1, NF-κB, CREB, c/EBP, and IRF3, which translocate to the nucleus to induce an innate immune response. The activation of these transcription factors stimulates the production of cytokines, chemokines, and type 1 interferons (IFNs). Endosomal TLRs 3, 7, 8, and 9 recognize RNA, and mRNA encapsulated in lipid nanoparticles (LNPs) can engage the MyD88 signaling pathway. (B) The retinoic acid-inducible gene I-like receptor (RLR) pathway is triggered when cytosolic RNA helicases, such as MDA5 and RIG-I, detect foreign RNA, or when STING proteins on the endoplasmic reticulum are activated. This pathway signals through the mitochondrial antiviral signaling protein (MAVS), leading to the activation of transcription factors NF-κB and IRF3, which induce cytokines and type 1 IFNs. LNPs can activate MDA5, enhancing the immune response by stimulating these pathways. Reprinted with permission from Ref. [36] under the Creative Commons Attribution 4.0 International License
